Signed pathway graph from Reactome. Organism: Homo sapiens.

- Melanospin:photon is a complex of OPN4
- Opsins:photon is a complex of Opsins

Genes (1): OPN4

Pathway: Opsins